Text mining of the figure suggests these Homo sapiens genes: SLC19A1, CD28, TH

Caption: A schematic diagram of the role of the cGAS-STING pathway in cancer immunity. cGAMP can be recognised by host immune cells, notably DCs and NK cells (1) [,,]. cGAS is constitutively active in most tumour cells and results in the production of cGAMP which can be internalised by NK cells and immature DCs through the folate transporter SLC19A1 (2). This results in the activation of cGAS-STING in these cells (3) []. In NK cells, the STING-dependent production of Type I IFNs (4) enhances NK cell cytotoxicity and subsequent tumour cell lysis (5) [,,]. Immature DCs can be activated and mature through the recognition, uptake and processing of tumour antigens (6) as well as by pro-inflammatory cytokines produced as a result of cGAMP uptake and subsequent cGAS-STING activation (7) [,,]. The mature/activated DCs display antigens via MHC molecules (8) and present them to T cells in the lymph node, potentiating T cell differentiation into CTLs or Th cells (9). The primed CTLs the migrate to and infiltrate the tumour site (10) resulting in cancer cell death and the release of more tumour antigens, perpetuating the cancer-immunity cycle (11) []. This is an original figure created with BioRender.com.
Paper: Challenges and Opportunities in the Clinical Development of STING Agonists for Cancer Immunotherapy. Leila Motedayen Aval, et al. J Clin Med. 2020 Oct;9(10):3323. PMC7602874, F2
Pathway figure: Schematic diagram of the role of the cGAS-STING pathway in cancer immunity
